Pectate
KEGG compound C00470
Also called: Pectic acid; alpha-D-Polygalacturonic acid; Poly(1,4-alpha-D-galacturonate); Poly(1,4-alpha-D-galacturonate)(n); (1,4-alpha-D-Galacturonide)n; [(1->4)-alpha-D-Galacturonosyl]n; De-esterified pectin; (1,4-alpha-D-Galacturonosyl)n

Properties
Formula: C12H18O13(C6H8O6)n-2

Reactions
Pectate + H2O <=> D-Galacturonate + Pectate (R01982, EC 3.2.1.15, 3.2.1.67)
Pectate + H2O <=> Digalacturonate + Pectate (R02360, EC 3.2.1.15, 3.2.1.82)
Pectate <=> 4-(4-Deoxy-alpha-D-gluc-4-enuronosyl)-D-galacturonate + Pectate (R02361, EC 4.2.2.2, 4.2.2.9)
Pectin + n H2O <=> n Methanol + Pectate (R02362, EC 3.1.1.11)
Pectate + H2O <=> Pectate + D-Galacturonate (R04320, EC 3.2.1.67)
UDP-D-galacturonate + Pectate <=> UDP + Pectate (R04343, EC 2.4.1.43)
Pectate <=> Oligosaccharide with 4-deoxy-alpha-D-gluc-4-enuronosyl group + Pectate (R08694, EC 4.2.2.2)

Pathways
Pentose and glucuronate interconversions (map00040)
Metabolic pathways (map01100)
Microbial metabolism in diverse environments (map01120)
ABC transporters (map02010)

Modules
Pectin degradation (M00081)

Comment
Same as: G10506

Cross-references
PubChem: 3753
ChEBI: 15446 17788 68837
